liranaftate
Rattus norvegicus, Comparative Toxicogenomics Database, MeSH C470235

Effects on cell and tissue processes:
- liranaftate results in decreased cholesterol biosynthetic process, in Lens, Crystalline, Cells, Cultured (PMID 34890705)
- [liranaftate results in decreased cholesterol biosynthetic process] which results in decreased abundance of Cholesterol, in Lens, Crystalline, Cells, Cultured (PMID 34890705)
- liranaftate affects glutathione metabolic process, in Lens, Crystalline, Cells, Cultured (PMID 34890705)
- [liranaftate affects glutathione metabolic process] which results in decreased abundance of Glutathione, in Lens, Crystalline, Cells, Cultured (PMID 34890705)
- liranaftate affects maintenance of lens transparency, in Lens, Crystalline, Cells, Cultured (PMID 34890705)
